Relations of Homo sapiens MAP1B in Comparative Toxicogenomics Database, through Pathway Commons
Pathway Commons computed the links between genes from records about chemicals. Many just mean that two genes share a chemical or a treatment in the cited papers.

MAP1B has its expression controlled by FGF2 [PMID 37664457]; NOG [PMID 27188386]; TGFB1 [PMID 30165855].
MAP1B has its state changed by AQP7 [PMID 11972053, 32406909]; AQP9 [PMID 11972053, 19341753, 32406909]; AS3MT [PMID 28537708, 32406909]; CTSL [PMID 23968587, 32406909]; GSTO1 [PMID 16930657, 32406909]; OGA; PNP [PMID 12928150, 19248796, 32406909]; SLCO1B1 [PMID 16479312, 32406909].
MAP1B is affected by 17beta-estradiol [PMID 19167446, 20106945, 30165855, 31614463]; 2,3,7,8-tetrachlorodibenzodioxine [PMID 20106945, 21570461, 21632981, 21802500, 22298810, 34747641]; 2-methylcholine [PMID 21179406]; 4,4'-sulfonyldiphenol [PMID 31601247]; Arsenic Trioxide [PMID 20458559]; Bisphenol B [PMID 34186270]; CGP 52608 [PMID 28238834]; Copper [PMID 20971185]; Enterolactone [PMID 19167446]; FR900359 [PMID 37730182]; Gold [PMID 29705079]; N(alpha)-methyl-L-tryptophan [PMID 31054353]; Resveratrol [PMID 19167446, 23557933]; S-(1,2-dichlorovinyl)-L-cysteine [PMID 35811015]; T-2 toxin [PMID 34581912]; aflatoxin B1 [PMID 27153756]; all-trans-retinoic acid [PMID 21934132]; antimycin A [PMID 33512557]; aristolochic acid A [PMID 33212167]; arsenite(3-) [PMID 32406909]; azathioprine [PMID 22623647]; azoxystrobin [PMID 33512557]; benzo[a]pyrene [PMID 32417428, 35870112]; bisphenol A [PMID 21786754, 25181051, 30816183, 30903817, 32387340, 34186270]; bisphenol F [PMID 34186270].
MAP1B is affected by butanal [PMID 26079696]; cadmium atom [PMID 21120746, 23369406]; caffeine [PMID 35688186]; cannabidiol [PMID 27714895, 27918106]; clozapine [PMID 34122009]; cobalt dichloride [PMID 19376846]; cocaine [PMID 12629581]; copper(II) oxide [PMID 25470785]; copper(II) sulfate [PMID 19549813, 21595052]; coumarin [PMID 35688186]; coumestrol [PMID 19167446]; cyclosporin A [PMID 21632981, 25562108, 27989131]; deguelin [PMID 33512557]; dorsomorphin [PMID 27188386]; doxorubicin [PMID 29385562, 29803840]; enzyme inhibitor [PMID 23301498]; fenpyroximate [PMID 33512557]; folic acid [PMID 17320366]; geldanamycin [PMID 26705709]; hydroquinone [PMID 31256213]; ivermectin [PMID 32959892]; leflunomide [PMID 28988120]; lipopolysaccharide [PMID 35811015]; methylmercury chloride [PMID 23179753, 26272509, 27188386]; mifepristone [PMID 17584828].
MAP1B is affected by paracetamol [PMID 21420995, 29067470]; perfluorooctanoic acid [PMID 26879310]; phenylmercury acetate [PMID 26272509, 27188386]; phenytoin [PMID 14741686]; potassium chromate [PMID 22714537]; propanal [PMID 26079696]; pyrimidifen [PMID 33512557]; quercetin [PMID 21632981]; ribonucleotide; rotenone [PMID 33512557]; silicon dioxide [PMID 25895662]; sodium arsenite [PMID 34032870]; sulforaphane [PMID 31838189]; sunitinib [PMID 31533062]; tebufenpyrad [PMID 33512557]; tetrahydropalmatine [PMID 20109541]; trichloroethene [PMID 26018768]; valproic acid [PMID 23179753, 25979313, 28001369, 29154799]; vorinostat [PMID 27188386]; xylitol [PMID 32275922].
MAP1B is in a complex with G3BP1; RORA.